Reaction: 5-Hydroxybisphenol A <-> 4,5-Bisphenol-o-quinone (SABIO-RK)
Pathways: Bisphenol degradation; Microbial metabolism in diverse environments
KEGG Reaction: R06882